Transcriptome analysis reveals that long noncoding RNAs contribute to developmental differences between medium-sized ovarian follicles of Meishan and Duroc sows
Transcriptome analysis reveals that long noncoding RNAs contribute to developmental differences between medium-sized ovarian follicles of Meishan and Duroc sows. Mengxun Li, et al. Sci Rep. 2021;11:22510. PMC8602415, F6

The interaction analysis of PTGs and DELs in estrogen metabolic process and ovarian steroidogenesis signaling pathway. Triangles represent lncRNAs, circles represent mRNA, and red is up-regulated genes, purple is down-regulated genes.

Automatic matches of the figure's words to Homo sapiens gene names (unchecked): B3GALT1, ZNF445, ENY2, TMEM218, GNAS, ALOX5, CYB561D1, TNFRSF8, CYP1A1, CYP19A1, DUSP5, RAB40C, TENM3, PRKAR2B, ATP2B3, RAVER2, LEFTY2, TNFRSF12A, AREG, FGFR1, ITGAD, NRIP3, SPP1, LRRN1, SERP2, DUOX2, RAD21, NRIP2, SLAMF8, PAPPA, SCARB1, PARP15, TRIB3, ADAMDEC1, CRYBA4, MPP1, GPR82
Automatic matches of the figure's words to Mus musculus gene names (unchecked): B3galt1, Eny2, Tmem218, Gnas, Alox5, Cyb561d1, Tnfrsf8, Cyp1a1, Cyp19a1, Dusp5, Rab40c, Tenm3, Prkar2b, Atp2b3, Enc, bh, Raver2, Lefty2, Tnfrsf12a, Areg, Fgfr1, Itgad, Nrip3, Spp1, Lrrn1, Serp2, Duox2, Rad21, Nrip2, Slamf8, Pappa, Scarb1, Trib3, Adamdec1, Cryba4, Mpp1, Gpr82
